# erkB

Organism: Dictyostelium discoideum
Source: Gene Ontology annotations (dictyBase)

Targets (5):
- regA (Q23917), cAMP phosphodiesterase: target of MAP kinase activity, mutant phenotype, during or as part of cellular response to cAMP, PMID 15131307
- gacG (Q54QB9), RhoGAP domain-containing protein: target of MAP kinase activity, direct assay, during or as part of response to folic acid, PMID 30612939
- gacH (Q86IG9), RhoGAP domain-containing protein: target of MAP kinase activity, direct assay, during or as part of response to folic acid, PMID 30612939
- dhkI-1 (Q86AT9), HisK family protein kinase: target of MAP kinase activity, direct assay, during or as part of response to folic acid, PMID 30612939
- erkA (P42525), ERK subfamily protein kinase: target of MAP kinase activity, direct assay, PMID 30612939

Regulator gene: DDB_G0283903, ERK subfamily protein kinase
